Schematic model shows the downstream signaling pathway of PIP5K1A and the effect of ISA-2011B inhibition
The role of PI3K/AKT-related PIP5K1α and the discovery of its selective inhibitor for treatment of advanced prostate cancer. Julius Semenas, et al. Proc Natl Acad Sci U S A. 2014 Sep 2;111(35):E3689-E3698. PMC4156761, F8

Schematic model shows the downstream signaling pathway of PIP5K1α and the effect of ISA-2011B inhibition. The model depicts PIP5K1α as the key kinase responsible for generation of PIP2. In turn, PIP2 serves as a precursor molecule required for PI3K activity and generation of PIP3. PIP3 is involved in the downstream activation of AKT, and AKT-related signaling pathways. ISA-2011B is able to enter into the cell and inhibit PIP5K1α. This leads to the reduced production of PIP2 and PIP3 and a subsequent inhibition of PI3K/AKT, but sustained P27 and down-regulation of CDK1 and other cell cycle regulators. Inhibition of AR signaling pathways is mediated through CDK1 in part via a feedback loop.

Possible Homo sapiens genes, matched automatically to the figure's text: PIP5K1A, PTEN, AR, CDK1, SKP2
